An enzyme

## Reaction
- 4-hydroxy-2-oxoglutarate = pyruvate + glyoxylate

## Reactions in KEGG
- 4-Hydroxy-2-oxoglutarate <=> Pyruvate + Glyoxylate (R00470)
- (4R)-4-Hydroxy-2-oxoglutarate <=> Pyruvate + Glyoxylate (R00471)
- (4S)-4-Hydroxy-2-oxoglutarate <=> Pyruvate + Glyoxylate (R10283)

## Substrates
- 4-hydroxy-2-oxoglutarate

## Products
- pyruvate; glyoxylate

## Pathways
- Arginine and proline metabolism (map00330)
- Glyoxylate and dicarboxylate metabolism (map00630)
- Metabolic pathways (map01100)

This enzyme is 4-hydroxy-2-oxoglutarate aldolase.
EC 4.1.3.16
Class: Lyases > Carbon-carbon lyases > Oxo-acid-lyases
Systematic name: 4-hydroxy-2-oxoglutarate glyoxylate-lyase (pyruvate-forming)
Also called: 2-oxo-4-hydroxyglutarate aldolase; hydroxyketoglutaric aldolase; 4-hydroxy-2-ketoglutaric aldolase; 2-keto-4-hydroxyglutaric aldolase; 4-hydroxy-2-ketoglutarate aldolase; 2-keto-4-hydroxyglutarate aldolase; 2-oxo-4-hydroxyglutaric aldolase; DL-4-hydroxy-2-ketoglutarate aldolase; hydroxyketoglutarate aldolase; 2-keto-4-hydroxybutyrate aldolase; 4-hydroxy-2-oxoglutarate glyoxylate-lyase; KHGA

## Comment
- The enzymes from rat liver and bovine liver act on both enantiomers of 4-hydroxy-2-oxoglutarate. cf. EC 4.1.3.42, (4S)-4-hydroxy-2-oxoglutarate aldolase.

## Orthologs
- 4-hydroxy-2-oxoglutarate aldolase (HOGA1, K18123): human HOGA1

## History
- EC 4.1.3.16 created 1972 (EC 4.1.2.1 created 1961, incorporated 1972, EC 4.1.2.31 created 1978, incorporated 1982)

## References
- KURATOMI K and FUKUNAGA K. THE METABOLISM OF GAMMA-HYDROXYGLUTAMATE IN RAT LIVER. I. ENZYMIC SYNTHESIS OF GAMMA-HYDROXY-ALPHA-KETOGLUTARATE FROM PYRUVATE AND GLYOXYLATE. Biochim Biophys Acta 78:617-28 (1963) PMID:14089442
- Kobes RD and Dekker EE. 2-Keto-4-hydroxyglutarate aldolase of bovine liver. Purification, criteria of purity, and general properties. J Biol Chem 244:1919-25 (1969) PMID:5780845
- Lane RS et al. 2-keto-4-hydroxybutyrate aldolase. Identification as 2-keto-4-hydroxyglutarate aldolase, catalytic properties, and role in the mammalian metabolism of L-homoserine. Biochemistry 10:1353-64 (1971) PMID:5580656
- Scholtz JM and Schuster SM. Regulation of rat liver 4-hydroxy-2-ketoglutarate aldolase. Biochim Biophys Acta 869:192-6 (1986) PMID:3942759
